Enzyme: 6-hydroxycyclohex-1-ene-1-carbonyl-CoA dehydrogenase
EC 1.1.1.368
Class: Oxidoreductases > Acting on the CH-OH group of donors > With NAD+ or NADP+ as acceptor
Systematic name: 6-hydroxycyclohex-1-ene-1-carbonyl-CoA:NAD+ 6-oxidoreductase

[Reaction]
* 6-hydroxycyclohex-1-ene-1-carbonyl-CoA + NAD+ = 6-oxocyclohex-1-ene-1-carbonyl-CoA + NADH + H+

[Reactions in KEGG]
* 6-Hydroxycyclohex-1-ene-1-carbonyl-CoA + NAD+ <=> 6-Oxocyclohex-1-ene-1-carbonyl-CoA + NADH + H+ (R05581)

[Substrates]
* 6-hydroxycyclohex-1-ene-1-carbonyl-CoA; NAD+

[Products]
* 6-oxocyclohex-1-ene-1-carbonyl-CoA; NADH; H+

[Pathways]
* Benzoate degradation (map00362)
* Metabolic pathways (map01100)
* Microbial metabolism in diverse environments (map01120)

[Comment]
* The enzyme participates in the central benzoyl-CoA degradation pathway of some anaerobic bacteria such as Thauera aromatica.

[Orthologs]
* 6-hydroxycyclohex-1-ene-1-carbonyl-CoA dehydrogenase (had, K07538)

[History]
* EC 1.1.1.368 created 2014

[References]
* Laempe D et al. 6-Hydroxycyclohex-1-ene-1-carbonyl-CoA dehydrogenase and 6-oxocyclohex-1-ene-1-carbonyl-CoA hydrolase, enzymes of the benzoyl-CoA pathway of anaerobic aromatic metabolism in the denitrifying bacterium Thauera aromatica. Eur J Biochem 263:420-9 (1999) PMID:10406950
